# protein lyl-1
KEGG ortholog K15604
Symbol: LYL1

## Pathways
Transcriptional misregulation in cancer (map05202)

## Diseases
T-cell acute lymphoblastic leukemia (H00002)

## Functional classification
KEGG Orthology (KO) > Brite Hierarchies > Protein families: genetic information processing > Transcription factors
Transcription factors > Eukaryotic type > Basic helix-loop-helix (bHLH) > Tal/Twist/Atonal/Hen, Lymphoid factors

## Genes in model organisms
Homo sapiens (human): LYL1
Mus musculus (house mouse): Lyl1
Rattus norvegicus (rat): Lyl1
Danio rerio (zebrafish): lyl1

## References
Mellentin JD et al. lyl-1, a novel gene altered by chromosomal translocation in T cell leukemia, codes for a protein with a helix-loop-helix DNA binding motif. Cell 58:77-83 (1989) PMID:2752424
Ghosh I et al. DNA binding properties of basic helix-loop-helix fusion proteins of Tal and E47. J Pept Res 57:354-60 (2001) doi:10.1034/j.1399-3011.2001.00846.x
